EC 4.1.2.64: 2-dehydro-3-deoxy-L-fuconate aldolase

Other names: 2-keto-3-deoxy-L-fuconate aldolase; L-2-keto-3-deoxyfuconate aldolase
Class: Lyases (EC 4.-.-.-) > Carbon-carbon lyases (EC 4.1.-.-) > Aldehyde-lyases (EC 4.1.2.-)
Reaction catalysed:
- 2-dehydro-3-deoxy-L-fuconate = (S)-lactaldehyde + pyruvate
Rhea reactions: 2-dehydro-3-deoxy-L-fuconate = (S)-lactaldehyde + pyruvate (RHEA:76523)
Comments:
- The enzyme, characterized from the bacteria Veillonella ratti and Campylobacter jejuni, participates in an L-fucose degradation pathway.
- It also has significant activity with 2-dehydro-3-deoxy-D-pentonate (cf. EC 4.1.2.28).
